swrAA/2 to minJ operon
Bacillus subtilis 168, SubtiWiki

Genes in order:
1. swrAA/2 (BSU_35239): swarming motility protein
2. minJ (BSU_35220): topological determinant of cell division

Activated by: degU
Sigma factor: sigA, sigD
